(CHRNA6:CHRNB4)2:CHRNB3 nAChR activated by nicotine. (Human)
GO-CAM causal activity model. Organism: Homo sapiens.
Gene products: CHRNA6, CHRNB3, CHRNB4

Activities:
1. acetylcholine-gated monoatomic cation-selective channel activity, enabled by acetylcholine-gated channel complex (made of CHRNA6, CHRNB3, CHRNB4) [direct assay: PMID 16835356]
   cation (located in extracellular region) => cation (located in cytoplasm) [PMID 16835356]
   occurs in: synapse [PMID 16835356]
   part of: acetylcholine receptor signaling pathway [PMID 16835356]
   small-molecule activator (+): nicotine